The ATP-binding Cassette (ABC) Superfamily (TC 3.A.1) (part 14 of 20)
============================================================

Transporter Classification Database family. Class 3: Primary Active Transporters; subclass 3.A: P-P-bond-hydrolysis-driven transporters. Superfamily: AAA-ATPase Superfamily. 1075 transport systems.

3.A.1.130.2  ABC export system, possibly an MDR pump, consisting of two proteins, and membrane protein of 293 aas and 6 TMSs, and an ATPase of 301 aas.
Example: ABC exporter of Acidipropionibacterium virtanenii [Bacteria, Actinobacteria]
Proteins: AXE37413 - AXE37413.1 Daunorubicin/doxorubicin resistance ATP-binding protein DrrA - Acidipropionibacterium virtanenii; AXE37414 - AXE37414.1 hypothetical protein JS278_00217 - Acidipropionibacterium virtanenii - 6 TMS

3.A.1.130.3  ABC exporter with two constituents, a membrane protein of 263 aas and 6 TMSs, and an ATPase of 310 aas.
Example: 3.A.1.131: The Bacitracin Resistance (Bcr) Family [Bacteria, Firmicutes, ABC exporter of Lactobacillus hokkaidonensis]
Proteins: KRO08311.1 - ABC transporter permease - Lactobacillus hokkaidonensis - 5 TMS; KRO08310 - KRO08310.1 ABC transporter ATP-binding protein - Lactobacillus hokkaidonensis

Subfamily 3.A.1.131: The Bacitracin Resistance (Bcr) Family

3.A.1.131.1  The 3 component bacitracin-resistance efflex pump, BcrABC (Podlesek et al., 1995) (BcrA is most similar to SpaF (3.A.1.124.2), but BcrB (6TMSs) and BcrC are not sufficiently similar to detect similarity in BLAST searches). BcrC (5TMSs) belongs to the PAP2 phosphatase superfamily).BacteriaBcrABC of Bacillus licheniformis BcrA (C) - (P42332) BcrB (M) - (P42333) BcrC (M) - (P42334)
Substrates: bacitracin
Proteins: bcrA (P42332) - Bacitracin transport ATP-binding protein BcrA - Bacillus licheniformis - Cell inner membrane / Multi-pass membrane protein; bcrB (P42333) - Bacitracin transport permease protein BCRB - Bacillus licheniformis - 5 TMS - Cell membrane / Multi-pass membrane protein
PMIDs: 7476193, 9427658
Pfam: PF00005

3.A.1.131.2  Lantibiotic immunity protein, LanEFG, contains an essential E-loop, a variant of the Q-loop, well conserved in nucleotide binding domains of lantibiotic exporters (Okuda et al., 2010).
Example: LanEFG of Bacillus licheniformis LanE (M) (Q65DD3) LanF (C) (Q65DD1) LanG (M) (A5A639) [Gram-positive bacteria]
Substrates: lantibiotic
Proteins: Q65DD1 - Lantibiotic immunity protein,ABC transporter - bacillus licheniformis (strain dsm 13 / atcc 14580) - 1 TMS - Cell membrane / Multi-pass membrane protein; Q65DD3 - Lantibiotic immunity protein - bacillus licheniformis (strain dsm 13 / atcc 14580) - 6 TMS - Cell membrane / Multi-pass membrane protein
PMIDs: 15383718, 15461803
Pfam: PF00005

3.A.1.131.3  Transporter homologue, Tiet1372
Example: Tiet1372 of Thermotoga lettingae (A8F6Z5) 3.A.1.132: The Gliding Motility ABC Transporter (Gld) Family [Bacteria]
Substrates: bacitracin
Protein: A8F6Z5 - Tiet1372 - Thermotoga lettingae (strain ATCC BAA-301 / DSM 14385 / TMO) - Cell membrane / Multi-pass membrane protein
Pfam: PF00005

Subfamily 3.A.1.132: The Gliding Motility ABC Transporter (Gld) Family

3.A.1.132.1  The GldAFG putative ABC transporter required for ratchet-type gliding motility; may function in secretion of a macromolecule such as an exopolysaccharide. (Agarwal et al., 1997; Hunnicutt et al., 2002). Soluble GldG homologues (no TMSs) are found in eukaryotes (e.g. intraflagellar protein transporter, IPT52 of Chlamydomonas reinhardtii; XP_001692161)BacteriaGldAFG of Flavobacterium johnsoniae: GldA (C; 298 aas) - (O30489) GldF (M; 241 aas; 6TMSs (2+2+2) - (Q93LN1) GldG (M-periplasm; putative auxillary subunit with 2TMSs at the N and C-termini; 561 aas)- (Q93LN0).
Substrates: exopolysaccharide, macromolecule
Proteins: O30489 - GldA - Cytophaga johnsonae (Flavobacterium johnsoniae) - Vacuole membrane / Multi-pass membrane protein; Q93LN0 - GldG - Cytophaga johnsonae (Flavobacterium johnsoniae) - 2 TMS - Vacuole membrane / Multi-pass membrane protein; Q93LN1 - GldF - Cytophaga johnsonae (Flavobacterium johnsoniae) - 6 TMS - Vacuole membrane / Multi-pass membrane protein
PMIDs: 9342376, 11948149
Pfam: PF00005, PF09822

3.A.1.132.2  The NosDFY Copper ABC transporter (Chan et al., 1997)BacteriaNosDFY of Sinorhizobium meliloti NosD (R; periplasmic copper binding receptor)(Q52899) NosF (C; like GldA) (Q52900) NosY (M; like GldF) (O07330)
Substrates: copper(2+)
Proteins: O07330 - NosY - Rhizobium meliloti (Sinorhizobium meliloti) - 8 TMS - Membrane / Multi-pass membrane protein; Q52899 - NosD - Rhizobium meliloti (Sinorhizobium meliloti) - 1 TMS - Membrane / Multi-pass membrane protein; Q52900 - NosF - Rhizobium meliloti (Sinorhizobium meliloti) - Membrane / Multi-pass membrane protein
PMIDs: 8626275, 11481432, 9274035
Pfam: PF05048, PF00005, PF01061

3.A.1.132.3  The uncharacterized ABC transporter with GldF-GldG homologues fusedBacteriaGldAFG homologues of Magnetococcus sp. MC-1 GldFG (M-Aux; 964 aas) (A0L4K8) GldA (C; 399 aas) (A0L4L0)
Proteins: A0L4K8 - GldFG - Magnetococcus sp. (strain MC-1) - 8 TMS; A0L4L0 - GldA - Magnetococcus sp. (strain MC-1); A0L4K9 - ABC transporter related protein - Magnetococcus marinus (strain ATCC BAA-1437 / JCM 17883 / MC-1)
Pfam: PF09822, PF09140, PF10609

3.A.1.132.4  The uncharacterized ABC transporter with GldF-GldG homologues fusedBacteriaGldAFG homologues of Hahella chejuensis GldF-G (M-Aux; 978 aas) (Q2SDB0) GldA (C; 315 aas) (Q2SDB1)
Proteins: Q2SDB0 - GldFG - Hahella chejuensis (strain KCTC 2396) - 8 TMS; Q2SDB1 - GldA - Hahella chejuensis (strain KCTC 2396) - Membrane / Multi-pass membrane protein
PMIDs: 16352867
Pfam: PF09822, PF00005

3.A.1.132.5  Putative ABC2 transporter: Membrane protein of 274aas and 6 TMSs; Cytoplasmic ATPase of 302aas.
Example: Putative ABC2 transporter of Shewanella pealeana (M) (A8GZV3) (C) (A8GZV2) [Proteobacteria]
Proteins: A8GZV3 - ABC-2 type transporter - Shewanella pealeana (strain ATCC 700345 / ANG-SQ1) - 6 TMS; A8GZV2 - ABC transporter related - Shewanella pealeana (strain ATCC 700345 / ANG-SQ1)

3.A.1.132.6  Putative ABC2 transporter: Membrane protein of 274aas and 6 TMSs; Cytoplasmic ATPase of 302aas.
Example: Putative ABC-2 transporter of Streptococcus pyogenes (M) (Q99ZC7) (C) (Q99ZC8) [Firmicutes]
Proteins: Q99ZC7 - ABC transporter permease protein - Streptococcus pyogenes serotype M1 - 6 TMS; Q99ZC8 - ABC transporter ATP-binding protein - Streptococcus pyogenes serotype M1

3.A.1.132.7  Putative ABC membrane protein with 12 TMSs. (ATPase subunit unknown, and not encoded by an adjacent gene).
Example: ABC membrane protein of Rhodopirellula baltica [Planctomycetes]
Protein: Q7UXN5 - Probable permease component of an ABC-transporter - Rhodopirellula baltica (strain SH1) - 13 TMS

3.A.1.132.8  ABC transporter, annotated as involved in multi copper protein maturation
Example: ABC exporter of Methanocella conradii permease (M) (H8I780) ATPase (C) (H8I779) 3.A.1.133: The Peptide-6 Exporter (Pep6E) Family [Archaea]
Proteins: MTC_RS07870 (H8I780) - ABC-type transport system involved in multi-copper enzyme maturation, permease component - Methanocella conradii (strain DSM 24694 / JCM 17849 / CGMCC 1.5162 / HZ254) - 7 TMS; MTC_RS07865 (H8I779) - ABC-type multidrug transport system, ATPase component - Methanocella conradii (strain DSM 24694 / JCM 17849 / CGMCC 1.5162 / HZ254) - 1 TMS

3.A.1.132.9  Putative ABC exporter, Odosp_3144/Odosp_3145. Odosp_3144 is a 6 TMS ABC2 membrane protein (N-terminal 250 aas) fused to an auxiliary protein with one N- and one C-terminal TMS, homologous to GldG of Cytophaga johnsonae (3.A.1.132.1).
Example: Putative ABC transporter of Odoribacter splanchnicus Odosp_3144 (M) (761 aas; 7 TMSs) (F9Z892) Odosp_3145 (C) (306 aas) (F9Z893) [Bacteria, Bacteroidetes/Chlorobi group]
Proteins: F9Z892 - ABC-type uncharacterized transport system - Odoribacter splanchnicus (strain ATCC 29572 / DSM 20712 / JCM 15291 / NCTC 10825 / 1651/6) - 8 TMS; F9Z893 - Phosphonate-transporting ATPase - Odoribacter splanchnicus (strain ATCC 29572 / DSM 20712 / JCM 15291 / NCTC 10825 / 1651/6)

3.A.1.132.10  Putative ABC exporter of unknown function, Gll1303/Gll1302, with two probable subunits of 477 and 494 aas with 6 TMSs each at their N-termini (M) and ATPase domains (C) in the C-termini.
Example: Gll1303/Gll1304 putative ABC exporter of Gloeobacter violaceus Gll1303, (M) Gll1302, (M) [Bacteria, Cyanobacteria]
Proteins: Q7NL23 - Gll1303 protein - Gloeobacter violaceus (strain PCC 7421) - 6 TMS; Q7NL24 - Gll1302 protein - Gloeobacter violaceus (strain PCC 7421) - 7 TMS

3.A.1.132.11  Putative ABC exporter with two membrane proteins of 478 and 417 aas and 6 TMSs respectively, and one ATPase. The encoding genes are adjacent to a TonB-dependent OMR with possible specificity for a siderophore. Thus, this ABC exporter could transport a siderophore.
Example: Uncharacterized ABC exporter of Saccharophagus degradans Sde_3610 (C), 249 aas (Q21EL4) Sde_3609 (M), 478 aas and 6 TMSs (Q21EL5) Sde_3608 (M), 417 aas and 6 TMSs (Q21EL6) [Bacteria, Proteobacteria]
Substrates: siderophore
Proteins: SDE_RS18860 (Q21EL4) - ABC transporter related - Saccharophagus degradans (strain 2-40 / ATCC 43961 / DSM 17024) - 1 TMS; SDE_RS18855 (Q21EL5) - ABC-2 type transport system permease protein - Saccharophagus degradans (strain 2-40 / ATCC 43961 / DSM 17024) - 6 TMS; SDE_RS18850 (Q21EL6) - Uncharacterized protein - Saccharophagus degradans (strain 2-40 / ATCC 43961 / DSM 17024) - 5 TMS

3.A.1.132.12  ABC exporter necessary for social motility, pilus assembly and pilus subunit (PilA) export, PilGHI. Mutants show elevated sporulation rates and abnormal development (Wu et al. 1998).
Example: PilHI of Myxococcus xanthus PilH (C) ABC protein (O30385) PilT (M) 6 TMS membrane protein of 255aas (O30386) [Bacteria, Proteobacteria]
Proteins: MXAN_RS28025 (O30385) - Efflux ABC transporter, ATP-binding protein PilH - Myxococcus xanthus (strain DK 1622); MXAN_RS28020 (O30386) - PilI - Myxococcus xanthus (strain DK 1622) - 6 TMS

3.A.1.132.13  ABC transporter permease, membrane subunit of 736 aas and 7 N-terminal TMSs in a 2 + 3 + 2 TMS arrangement and a large hydrophilic C-terminal domain, similar to those in TC family 9.B.359, but with poor sequence similarity with these proteins.
Example: ABC membrane subunit from Mahella australiensis [Bacteria, Firmicutes]
Protein: WP_013782198.1 - ABC transporter permease subunit - Mahella australiensis - 7 TMS

3.A.1.132.14  Putative ABC exporter with three components, two 6 TMS proteins and one ATPase, all encoded by genes that are adjacent to each other. The first of these (G2SET3) is a MusI homologue of 229 aas and 6 TMSs.
Example: 3.A.1.133: The Peptide-6 Exporter (Pep6E) Family [Bacteria, Bacteroidetes/Chlorobi group, MusI homologue of Rhodothermus marinus]
Proteins: G2SET3 - Uncharacterized protein - Rhodothermus marinus SG0.5JP17-172 - 6 TMS; G2SET4 - Uncharacterized protein - Rhodothermus marinus (strain SG0.5JP17-172) - 6 TMS; G2SET5 - Sulfate-transporting ATPase - Rhodothermus marinus (strain SG0.5JP17-172)

Subfamily 3.A.1.133: The Peptide-6 Exporter (Pep6E) Family

3.A.1.133.1  The modified YydF* peptide exporter, YydIJ (Butcher et al., 2007)BacteriaYydIJ of Bacillus subtilis: YydI (C) (Q45593) YydJ (M) (Q45592)
Substrates: peptide
Proteins: yydJ (Q45592) - Probable peptide export permease protein YydJ - Bacillus subtilis (strain 168) - 6 TMS - Cell membrane / Multi-pass membrane protein; yydI (Q45593) - Probable peptide export ATP-binding protein YydI - Bacillus subtilis (strain 168) - Membrane / Multi-pass membrane protein
PMIDs: 9205843, 9384377, 15743949, 17921301
Pfam: PF00005

3.A.1.133.2  A 6TMS homologue of YydJ (ORF1) of 280aasBacteriaORF1 of Flavobacteria bacterium BBFL7 (Q26C21)
Protein: Q26C21 - ORF1 - Flavobacteria bacterium BBFL7 - 6 TMS - Cell membrane / Multi-pass membrane protein

Subfamily 3.A.1.134: The Peptide-7 Exporter (Pep7E) Family

3.A.1.134.1  The lantibiotic, salivericin A exporter, SalXYGram-positive bacteriaSalXY of Streptococcus salivarius SalX (C) SalY (M)
Proteins: Q9F443 - SalY - Streptococcus salivarius - 10 TMS - Membrane / Multi-pass membrane protein; Q9F444 - SalX - Streptococcus salivarius - Membrane / Multi-pass membrane protein
PMIDs: 8357242, 11395456, 17194838
Pfam: PF00005, PF02687

3.A.1.134.2  The bacitracin-resistance (putative bacitracin exporter), MbrAB. Participate with BreSR to control its own gene expression (Bernard et al., 2007).Gram-positive bacteriaMbrAB of Streptococcus mutans MbrA (C) MbrB (M)
Substrates: bacitracin
Proteins: Q8VUH1 - MbrB aka SMU.1007 - Streptococcus mutans - 10 TMS - Cell membrane / Multi-pass membrane protein; Q8VUH2 - MbrA - Streptococcus mutans - Cell membrane / Multi-pass membrane protein
PMIDs: 12435673, 12397186
Pfam: PF00005, PF02687

3.A.1.134.3  The bacitracin exporter, BceAB (Ohki et al., 2003)Gram-positive bacteriaBceAB (YtsCD) of Bacillus subtilis BceA (C) CAB15016 BceB (M) CAB15015
Substrates: ethidium bromide, bacitracin, doxorubicin, mersacidin zwitterion
Proteins: bceA (O34697) - Bacitracin export ATP-binding protein BceA - Bacillus subtilis (strain 168); bceB (O34741) - Bacitracin export permease protein BceB - Bacillus subtilis (strain 168) - 10 TMS - Cell membrane / Multi-pass membrane protein
PMIDs: 9387221, 9384377, 14612242, 12890034, 14651641
Pfam: PF00005, PF02687

3.A.1.134.4  The bacitracin/vancoresmycin (a tetramic acid antibiotic) resistance exporter (Becker et al. 2009) (most like 3.A.1.134.2)
Example: SPR0812/SPR0813 of Streptococcus pnenmoiae SPR0812(C)(Q8DQ77) SPR0813 (M)(Q8DQ76) [Firmicutes]
Substrates: bacitracin
Proteins: Q8DQ76 - Putative uncharacterized protein ABC-MSD - Streptococcus pneumoniae (strain ATCC BAA-255 / R6) - 10 TMS; Q8DQ77 - Putative uncharacterized protein ABC-NBD - streptococcus pneumoniae (strain atcc baa-255 / r6) - Cell inner membrane / Multi-pass membrane protein
PMIDs: 11544234
Pfam: PF00005, PF02687

3.A.1.134.5  The MDR exporter, YvcRS. Possibly linked to regulation by a sensor kinase/response regulator system (YvcQP) (Joseph et al., 2002; Bernard et al., 2007).
Example: YvcRS of Bacillus subtilis YvcR (C) (O06980) YvcR (M) (O06981) [Bacteria]
Substrates: drug
Proteins: yvcR (O06980) - Uncharacterized ABC transporter ATP-binding protein YvcR - Bacillus subtilis (strain 168); yvcS (O06981) - Uncharacterized ABC transporter permease YvcS - Bacillus subtilis (strain 168) - 10 TMS - Cell membrane / Multi-pass membrane protein
PMIDs: 9384377
Pfam: PF00005, PF02687

3.A.1.134.6  The cationic peptide/MDR exporter, YxdLM. Possibly linked to a sensor kinase/reponse regulator system (YxdJK) (Joseph et al., 2002; Bernard et al., 2007).
Example: YxdLM of Bacillus subtilis YxdL (C) (P42423) YxdM (M) (P42424) [Bacteria]
Substrates: cationic peptidyl group, drug
Proteins: yxdL (P42423) - ABC transporter ATP-binding protein YxdL - Bacillus subtilis (strain 168); yxdM (P42424) - ABC transporter permease protein YxdM - Bacillus subtilis (strain 168) - 10 TMS - Cell membrane / Multi-pass membrane protein
PMIDs: 7952181, 8867804, 9384377, 19383706, 15289557, 15870467
Pfam: PF00005, PF02687

3.A.1.134.7  The VraFG ABC transporter interacts with GraXSR [GraS, A6QEW9; GraR, A6QEW8] to form a five-component system required for cationic antimicrobial peptide sensing and resistance (Falord et al., 2012).
Example: VraFG/GraXSR of Staphylococcus aureus VraF (A6QEX0) VraG (A6QEX1) 3.A.1.135: The Drug Exporter-4 (DrugE4) Family [Bacteria]
Proteins: A6QEX0 - ABC transporter ATP-binding protein VraF - Staphylococcus aureus (strain Newman); A6QEX1 - ABC-type transport system permease component VraG - Staphylococcus aureus (strain Newman) - 10 TMS; vraX (Q7A2W7) - Protein VraX - Staphylococcus aureus (strain Mu50 / ATCC 700699)

3.A.1.134.8  Antimicrobial peptide exporter, ABC12 or YvoST (Revilla-Guarinos et al. 2013).
Example: YvoST of Lactobacillus casei [Bacteria, Firmicutes]
Proteins: B3WF86 - Complete genome, strain BL23 - Lactobacillus casei (strain BL23); B3WF85 - YvcS protein - Lactobacillus casei (strain BL23) - 10 TMS

3.A.1.134.9  Two component toxic peptide exporter with a membrane subunit of 663 aas and 10 TMSs and an ATPase of 256 aas, ABC09 (Revilla-Guarinos et al. 2013).
Example: ABC09 of Lactobacillus casei [Bacteria, Firmicutes]
Substrates: peptide
Proteins: B3WEC0 - Complete genome, strain BL23 - Lactobacillus casei (strain BL23) - 10 TMS; B3WEC1 - Complete genome, strain BL23 - Lactobacillus casei (strain BL23)

3.A.1.134.10  Peptide exporter, YsaB (667 aas and 10 TMSs)/YsaC (257 aas). Probably exports lantibiotic antibiotics (Draper et al. 2015).
Example: YsaBC of Lactococcus lactis YsaB (M) YsaC (C) [Bacteria, Firmicutes]
Substrates: lantibiotic
Proteins: F2HM69 - YsaB protein - Lactococcus lactis subsp. lactis (strain CV56) - 10 TMS; F2HM70 - YsaC protein - Lactococcus lactis subsp. lactis (strain CV56)

3.A.1.134.11  Lantibiotic detoxification ABC transporter, VraD (252 aas)/VraE (626 aas; 10 TMSs)/VraH ( (Draper et al. 2015). Upregulated in response to exposure to beta-defensin 3 (Sass et al. 2008). Exports antimicrobial peptides such as nisin, bacitracin, daptomycin and gallidermin. Expression of vraH in the absence of vraDE is sufficient to mediate low-level resistance, but VraDEH is required to confer high-level resistance against daptomycin and gallidermin. (Popella et al. 2016).
Example: VraDE of Staphylococcus aureus VraD (Q9RL74) VraE (Q9KWJ6) VraH (T1YED1) [Bacteria, Firmicutes]
Substrates: daptomycin, bacitracin, alphaprodine
Proteins: Q9RL74 - ABC transporter - Staphylococcus aureus; Q9KWJ6 - ABC transporter - Staphylococcus aureus - 10 TMS; T1YED1 - Uncharacterized protein - Staphylococcus aureus subsp. aureus CN1 - 1 TMS

3.A.1.134.12  ABC multidrug resistance efflux pump, AnrAB. Exports nisin, gallidermin, bacitracin and β-lactam antibiotics (Collins et al. 2010).
Example: AnrAB of Listeria monocytogenes AnrA (C) AnrB (M; 642 aas and 10 TMSs) [Bacteria, Firmicutes]
Substrates: benzalkonium chloride, ethidium bromide, bacitracin, beta-lactam antibiotic, alphaprodine
Proteins: lmo2115 (Q8Y5E9) - Lmo2115 protein - Listeria monocytogenes serovar 1/2a (strain ATCC BAA-679 / EGD-e) - 10 TMS; lmo2114 (Q8Y5F0) - Lmo2114 protein - Listeria monocytogenes serovar 1/2a (strain ATCC BAA-679 / EGD-e)

3.A.1.134.13  Putative ABC exporter with three constituent proteins, two membrane proteins with a probable 10 TMS topology in a 1 (N-terminal) + 6 (middle) + 3 (C-terminal) TMS arrangement, and one ATPase
Example: ABC transporteer of Candidatus Heimdallarchaeota archaeon LC_3 (marine sediment metagenome) [Archaea, Candidatus Heimdallarchaeota]
Proteins: OLS27672 - OLS27672.1 hypothetical protein HeimC3_02490 - Candidatus Heimdallarchaeota archaeon LC_3 - 10 TMS; OLS27671 - OLS27671.1 putative ABC transporter ATP-binding protein - Candidatus Heimdallarchaeota archaeon LC_3; OLS27670 - OLS27670.1 hypothetical protein HeimC3_02470 - Candidatus Heimdallarchaeota archaeon LC_3 - 12 TMS

3.A.1.134.14  Putative ABC3-type porter with a membrane protein and an ATPase encoded by adjacent genes, but next to the genes that encoded by the systems in TCDB under TC#s 3.A.1.207.7 and 8.
Example: 3.A.1.135: The Drug Exporter-4 (DrugE4) Family [Archaea, Candidatus Heimdallarchaeota, ABC3-type porter of Candidatus Heimdallarchaeota archaeon LC_3 (marine sediment metagenome)]
Proteins: OLS27675 - OLS27675.1 hypothetical protein HeimC3_02520 - Candidatus Heimdallarchaeota archaeon LC_3 - 10 TMS; OLS27676 - OLS27676.1 putative ABC transporter ATP-binding protein - Candidatus Heimdallarchaeota archaeon LC_3

3.A.1.134.15  VirA (FtsX/BceB; membrane protein of 659 aas and 10 or 11 TMSs), and VirB (BceB) of 255 aas, the ATPase. The system transports bacitracin, nisin and beta-lactam antibiotics (Rismondo and Schulz 2021). This system may function together with VirRS as a resistance module.
Example: Bacteria Bacillati, Bacillota VirAB of Listeria monocytogenes 3.A.1.135: The Drug Exporter-4 (DrugE4) Family
Substrates: bacitracin, beta-lactam antibiotic
Proteins: lmo1747 (Q8Y6E0) - Lmo1747 protein - Listeria monocytogenes serovar 1/2a (strain ATCC BAA-679 / EGD-e) - 1 TMS; QPF17777.1 - ABC transporter permease VirA - Listeria monocytogenes - 10 TMS

Subfamily 3.A.1.135: The Drug Exporter-4 (DrugE4) Family

3.A.1.135.1  The heterodimeric multidrug exporter, YdaG/YbdA [YdaG most closely resembles LmrA (27% I), but YdbA most closely resembles MsbA (3.A.1.106.1) (29% I).] (Both proteins are ABC half transporters; only the heterodimer is active; ethidium, daunomycin and BCECF-AM are substrates; Lubelski et al., 2004) These proteins have been renamed LmrC and LmrD (Lubelski et al., 2006)Gram-positive bacteriaYdaG/YdbA of Lactococcus lactis YdaG (M-C) (AAK04408) YdbA (M-C) (AAK04409)
Substrates: daunorubicin, ethidium
Proteins: lmrD (Q9CIP5) - YdbA; aka ABC transporter ATP binding and permease protein - Lactococcus lactis (subsp. lactis) (Streptococcus lactis) - 5 TMS - Cell membrane / Multi-pass membrane protein; Q9CIP6 - YdaG; aka ABC transporter ATP binding and permease protein - Lactococcus lactis (subsp. lactis) (Streptococcus lactis) - 5 TMS - Mitochondrion
PMIDs: 11337471
Pfam: PF00664, PF00005

3.A.1.135.2  The heterodimeric putative multidrug exporter, RscA/RscB; probably orthologous to YdaG/YbdA (TC #3.A.1.117.4) [Transcription is activated by stress conditions (heat, acid) and repressed by a 2-component system, CovRS (Dalton et al., 2006)]Gram-positive bacteriaRscAB of Streptococcus pyogenes RscA (M-C) (568 aas) (Q9A1K5) RscB (M-C) (594 aas) (Q9A1K4)
Substrates: drug
Proteins: Q9A1K4 - RscB - Streptococcus pyogenes serotype M1 - 5 TMS - Cell membrane / Multi-pass membrane protein; Q9A1K5 - RscA - Streptococcus pyogenes serotype M1 - 6 TMS - Cell membrane / Multi-pass membrane protein
PMIDs: 11296296, 16088826
Pfam: PF00664, PF00005

3.A.1.135.3  Narrow spectrum fluoroquinolone (ciprofloxacin and norfloxacin) efflux pump, SatAB (Escudero et al. 2011).
Example: SatAB of Streptococcus suis SatA, 568 aas (M-C) (G9CHY8) SatB, 594 aas, (M-C) (G9CHY9) [Bacteria, Firmicutes]
Substrates: ciprofloxacin, norfloxacin
Proteins: G9CHY8 - SatA - Streptococcus suis - 6 TMS; G9CHY9 - SatB - Streptococcus suis - 5 TMS

3.A.1.135.4  Multidrug resistance ABC exporter, PatAB (PatA, 564 aas; PatB, 588 aas) (Bidossi et al. 2012). Drug-dependent inhibition of nucleotide hydrolysis by PatAB has been demonstrated (Guffick et al. 2022). Ethidium-like inhibition was observed with propidium, novobiocin and coumermycin A1, which all inhibit nucleotide hydrolysis by a non-competitive mechanism. This fact casts light on potential mechanisms by which drugs can regulate nucleotide hydrolysis by PatAB, which might involve a novel drug binding site near the nucleotide-binding domains (Guffick et al. 2022).
Example: PatAB of Streptococcus pneumoniae PatA (M-C) PatB (M-C) [Bacteria, Firmicutes]
Substrates: drug
Proteins: B8ZPJ9 - ABC transporter ATP-binding membrane protein - Streptococcus pneumoniae (strain ATCC 700669 / Spain 23F-1) - 6 TMS; B8ZPD1 - ABC transporter ATP-binding membrane protein - Streptococcus pneumoniae (strain ATCC 700669 / Spain 23F-1) - 5 TMS

3.A.1.135.5  The hetrodimeric ABC transporter, TM287/TM288. The 2.9-Å crystal structure has been solved in the inward-facing state. The two nucleotide binding domains (NBDs) remain in contact through an interface involving conserved motifs that connect the two ATP hydrolysis sites. AMP-PNP binds to a degenerate catalytic site which deviates from the consensus sequence in the same positions as the eukaryotic homologs, CFTR (TC# 3.A.1.202.1) and TAP1-TAP2 (TC# 3.A.1.209.1) (Hohl et al. 2012). The structural basis for allosteric crosstalk (positive cooperativity) between the two ATP binding sites has been studied (Hohl et al. 2014). The two NBDs exhibit unexpected differences and flexibility (Bukowska et al. 2015). It exports daunomycin and the nonfluorescent 2,7-bis(carboxyethyl)-5(6)-carboxyfluorescein-acetoxymethylester (BCECF-AM) (Hohl et al. 2012). Timachi et al. 2017 observed hydrolysis-independent closure of the NBD dimer, further stabilized as the consensus site nucleotide is committed to hydrolysis.
Example: TM287/TM288 of Thermatoga maritima [Bacteria, Thermotogae]
Substrates: daunorubicin
Proteins: Q9WYC3 - ABC transporter, ATP-binding protein - Thermotoga maritima (strain ATCC 43589 / MSB8 / DSM 3109 / JCM 10099) - 6 TMS; TM_0288 (Q9WYC4) - Uncharacterized ABC transporter ATP-binding protein TM_0288 - Thermotoga maritima (strain ATCC 43589 / DSM 3109 / JCM 10099 / NBRC 100826 / MSB8) - 5 TMS - Cell membrane / Multi-pass membrane protein
Structures: 3QF4, 4Q4A, 4Q4H, 4Q4J, 4Q7K, 4Q7L, 4Q7M, 6QUZ, 6QV0, 6QV1, 6QV2

3.A.1.135.6  Two component multidrug efflux pump with the 6 TMS membrane domain preceding the ATPase domain in both proteins. Confers resistance to erythromycin and tetracycline and catalyzes export of Hoechst 33342 (Moodley et al. 2014). Expression is induced by the presence of erythromycin.
Example: MDR pump of Bifidobacterium longum [Bacteria, Actinobacteria]
Substrates: 2'-(4-ethoxyphenyl)-5-(4-methylpiperazin-1-yl)-2,5'-bibenzimidazole, tetracycline, erythromycin A
Proteins: E8MFM3 - Putative ABC transporter permease component - Bifidobacterium longum; E8MFM4 - Putative ABC transporter permease component - Bifidobacterium longum subsp. longum (strain ATCC 15707 / DSM 20219 / JCM 1217 / NCTC 11818 / E194b) - 6 TMS

3.A.1.135.7  Multidrug exporter, EfrAB. Confers resistance to many structurally unrelated antimicrobial agents, such as norfloxacin, ciprofloxacin, doxycycline, acriflavine, 4,6-diamidino-2-phenylindole, tetraphenylphosphonium chloride, daunorubicin, and doxorubicin (Lee et al. 2003). Induced by half minimal inhibitory concentrations (MIC) of gentamicin, streptomycin and chloramphenicol which are also exporter (Lavilla Lerma et al. 2014). In some strains, this system may not be the primary drug exporter (Hürlimann et al. 2016).
Example: EfrAB of Enterococcus faecalis EfrA (MC), 567 aas and 6 TMSs EfrB (MC), 589 aas and 6 TMSs [Bacteria, Firmicutes]
Substrates: 3,6-diamino-10-methylacridinium chloride, ciprofloxacin, norfloxacin, doxorubicin, daunorubicin, doxycycline
Proteins: J6RCW6 - ABC transporter, ATP-binding protein - Enterococcus faecalis ERV85 - 7 TMS; E2YHZ7 - ABC transporter, ATP-binding protein - Enterococcus faecalis DAPTO 512 - 7 TMS

3.A.1.135.8  Multidrug efflux pump, EfrCD. Exports daunorubicin, doxorubicin, ethidium and Hoechst 33342. Mediates efflux of fluorescent substrates and confers resistance towards multiple dyes and drugs including fluoroquinolones (Hürlimann et al. 2016).
Example: EfrCD of Enterococcus faecalis EfrC, MC, 571 aas and 6 TMSs EfrD, MC, 589 aas and 6 TMSs [Bacteria, Firmicutes]
Substrates: 2'-(4-ethoxyphenyl)-5-(4-methylpiperazin-1-yl)-2,5'-bibenzimidazole, doxorubicin, daunorubicin, ethidium, fluoroquinolone antibiotic
Proteins: Q837P5 - ABC transporter, ATP-binding/permease protein - Enterococcus faecalis (strain ATCC 700802 / V583) - 6 TMS; Q837P4 - ABC transporter, ATP-binding/permease protein - Enterococcus faecalis (strain ATCC 700802 / V583) - 5 TMS

3.A.1.135.9  Multidrug exporter, EfrEF. Mediates efflux of fluorescent substrates and confers resistance towards multiple dyes and drugs including fluoroquinolones (Hürlimann et al. 2016).
Example: EfrEF of Enterococcus faecalis EfrE, MC, 575 aas and 6 TMSs EfrF, MC, 592 aas and 6 TMSs [Bacteria, Firmicutes]
Substrates: fluoroquinolone antibiotic, drug
Proteins: Q832K0 - ABC transporter, ATP-binding/permease protein - Enterococcus faecalis (strain ATCC 700802 / V583) - 5 TMS; Q832J9 - ABC transporter, ATP-binding/permease protein - Enterococcus faecalis (strain ATCC 700802 / V583) - 5 TMS

3.A.1.135.10  Uncharacterized two component ABC transporter, both of M-C domain order with 6 N-terminal TMSs. The genes encoding these two proteins are adjacent to a putative ABC transporter of TC# 9.B.29.2.13.
Example: UPs of Caldicellulosiruptor saccharolyticus [Bacteria, Firmicutes]
Proteins: A4XGX1 - ABC transporter related protein - Caldicellulosiruptor saccharolyticus (strain ATCC 43494 / DSM 8903 / Tp8T 6331) - 5 TMS; A4XGX0 - ABC transporter related protein - Caldicellulosiruptor saccharolyticus (strain ATCC 43494 / DSM 8903 / Tp8T 6331) - 7 TMS

3.A.1.135.11  ABC transporter with two components, each with 6 N-terminal TMSs + a C-terminal ATPase
Example: ABC exporter of Methanobrevibacter sp. [Archaea, Euryarchaeota]
Proteins: WP_067041512 - WP_067041512.1 ABC transporter ATP-binding protein - Methanobrevibacter sp. YE315 - 6 TMS; WP_067041509 - WP_067041509.1 ABC transporter ATP-binding protein - Methanobrevibacter sp. YE315 - 7 TMS

3.A.1.135.12  Two component ABC exporter, both subunits with 611 and 600 aas with 6 N-terminal TMSs in a 2 + 2 + 2 arrangement. The C-terminal domain is the ATPase
Example: ABC exporter of Lokiarchaota [Archaea, Candidatus Lokiarchaeota]
Proteins: KKK43437 - KKK43437.1 putative multidrug export ATP-binding/permease protein - Lokiarchaeum sp. GC14_75 - 5 TMS; KKK43438 - KKK43438.1 putative ABC transporter ATP-binding protein - Lokiarchaeum sp. GC14_75 - 5 TMS

3.A.1.135.13  Two component netropsin resistance ABC netropsin exporter, NetP1/NetP2 (Stumpp et al. 2005).
Example: 3.A.1.136: The Uncharacterized ABC-3-type (U-ABC3-1) Family [Bacteria, Actinobacteria, Netropsin resistance efflux porter of Streptomyces netropsis (Streptoverticillium netropsis) NetP1 of 618 aas and 6 TMSs (M-C) (Q66LJ1) NetP2 of 635 aas and 6 TMSs (M-C) (Q66LJ0)]
Substrates: antimicrobial agent
Proteins: Q66LJ1 - Netropsin resistance protein subunit 1 - Streptomyces netropsis - 6 TMS; Q66LJ0 - Netropsin resistance protein subunit 2 - Streptomyces netropsis - 6 TMS

Subfamily 3.A.1.136: The Uncharacterized ABC-3-type (U-ABC3-1) Family

3.A.1.136.1  Putative ABC3 permease complex U-ABC3-1a (403aas; 4TMSs:1+3)BacteriaU-ABC3-1a of Treponema denticola (M) (Q73MJ0)
Proteins: Q73MJ0 - U-ABC3-1a - Treponema denticola - 4 TMS - Membrane / Multi-pass membrane protein; Q73MJ2 - PC1 - Treponema denticola
PMIDs: 15064399
Pfam: PF02687, PF00005

3.A.1.136.2  Putative ABC3-type antimicrobial peptide transporter, fused ATPase-porter protein, U-ABC3-1b (667aas; 4TMSs:1+3)BacteriaU-ABC3-1b of Lactobacillus brevis (CM) (Q03RZ6)
Proteins: Q6MNW8 - ABC-type antimicrobial peptide transporter, permease component - Bdellovibrio bacteriovorus (strain ATCC 15356 / DSM 50701 / NCIB 9529 / HD100) - 4 TMS; BD_RS05095 (Q6MNW9) - ABC-type antimicrobial peptide transporter, ATPase component - Bdellovibrio bacteriovorus (strain ATCC 15356 / DSM 50701 / NCIB 9529 / HD100)

Subfamily 3.A.1.137: The Uncharacterized ABC-3-type (U-ABC3-2) Family

3.A.1.137.1  Putative ABC-3-type permease complex, ABC3-2aArchaeaABC3-2a of Pyrobaculum calidifontis: ABC3-2a (M) (A3MWP2) ABC3-2a (C) (A3MWP1)
Proteins: PCAL_RS08685 (A3MWP1) - ABC3-2a (C) - Pyrobaculum calidifontis (strain JCM 11548 / VA1) - Cell inner membrane / Multi-pass membrane protein; A3MWP2 - ABC3-2a (M) - Pyrobaculum calidifontis (strain JCM 11548 / VA1) - 6 TMS - Cell inner membrane / Multi-pass membrane protein
Pfam: PF02687, PF00005

3.A.1.137.2  ABC-type antimicrobial peptide transporter of 786 aas and 8 TMSs
Example: 3.A.1.138: The Unknown ABC-2-type (ABC2-1) Family [Bacteria, Proteobacteria, ABC transporter of Bdellovibrio bacteriovorus]
Proteins: Q6MGV4 - ABC-type antimicrobial peptide transporter, permease protein - Bdellovibrio bacteriovorus (strain ATCC 15356 / DSM 50701 / NCIB 9529 / HD100) - 8 TMS; BD_RS17465 (Q6MGV3) - Uncharacterized protein - Bdellovibrio bacteriovorus (strain ATCC 15356 / DSM 50701 / NCIB 9529 / HD100) - 1 TMS; BD_RS17455 (Q6MGV5) - ABC-type anti-microbial peptide transporter, ATP-binding protein - Bdellovibrio bacteriovorus (strain ATCC 15356 / DSM 50701 / NCIB 9529 / HD100) - 1 TMS

Subfamily 3.A.1.138: The Unknown ABC-2-type (ABC2-1) Family

3.A.1.138.1  Unknown ABC-2 transporter complex-1, U-ABC2-TC-1ArchaeaU-ABC2-TC-1 of Picrophilus torridus: U-ABC2-TC-1a (M) (Q6KYW9) U-ABC2-TC-1a (C) (Q6KYW8)
Proteins: Q6KYW8 - U-ABC2-TC-1a (C) - Picrophilus torridus - 1 TMS - Host nucleus; Q6KYW9 - U-ABC2-TC-1a (M) - Picrophilus torridus - 6 TMS
PMIDs: 15184674
Pfam: PF00005

Subfamily 3.A.1.139: The UDP-Glucose Exporter (U-GlcE) Family (UPF0014 Family)

3.A.1.139.1  UDP-glucose exporter, STAR1/STAR2 (sensitive to aluminum rhizotoxicity) (Probable Type I topology)
Example: STAR1/STAR2 of Oryza sativa STAR1 (C) (Q5Z8H2) STAR2 (M) (Q5W7C1) [Plants]
Substrates: UDP-D-glucose
Proteins: STAR2 (Q5W7C1) - UPF0014 membrane protein STAR2 - Oryza sativa subsp. japonica (Rice) - 7 TMS - Early endosome membrane / Multi-pass membrane protein; STAR1 (Q5Z8H2) - Protein STAR1 - Oryza sativa subsp. japonica (Rice) - Cell inner membrane / Multi-pass membrane protein
PMIDs: 16381971
Pfam: PF00005, PF03649

3.A.1.139.2  The YbbM protein (SwissProt family UDF0014; 7 putative TMSs)
Example: YbbM of E. coli (P77307) [Bacteria]
Substrates: iron(2+)
Proteins: fetB (P77307) - Probable iron export permease protein FetB - Escherichia coli (strain K12) - 7 TMS - Cell inner membrane / Multi-pass membrane protein; fetA (P77279) - Probable iron export ATP-binding protein FetA - Escherichia coli (strain K12) - Cell inner membrane / Peripheral membrane protein
PMIDs: 9278503, 16738553, 15919996
Pfam: PF03649

3.A.1.139.3  The uncharacterized ABC exporter, U-ABC-M/C
Example: U-ABCC/U-ABC-M of Spirochaeta africana U-ABC-C (C) (H9UM45) U-ABC-M (M) (H9UM46) [Bacteria]
Proteins: H9UM46 - ABC-type uncharacterized transport system, permease component - Spirochaeta africana (strain ATCC 700263 / DSM 8902 / Z-7692) - 7 TMS; H9UM45 - ABC-type multidrug transport system, ATPase component - Spirochaeta africana (strain ATCC 700263 / DSM 8902 / Z-7692)

3.A.1.139.4  Plasma membrane ABC exporter, sensitive to aluminum rhizotoxicity 1/2, STAR1/STAR2 (Larsen et al., 2005). Induced in response to aluminum exposure.
Example: STAR1/2 of Arabidopsis thaliana STAR1 (C) (Q9C9W0) STAR2 (M) (Q9ZUT3) 3.A.1.140: The FtsX/FtsE Septation (FtsX/FtsE) Family [Plants]
Substrates: aluminium(3+)
Proteins: ABCI17 (Q9C9W0) - ABC transporter I family member 17 - Arabidopsis thaliana (Mouse-ear cress); ALS3 (Q9ZUT3) - Protein ALUMINUM SENSITIVE 3 - Arabidopsis thaliana (Mouse-ear cress) - 7 TMS - Cell membrane / Multi-pass membrane protein

3.A.1.139.5  Uncharacterized protein of 318 aas and 7 TMSs in a 5 + 2 TMS arrangement. An ATPase for this putative porter has not been identified.
Example: 3.A.1.140: The FtsX/FtsE Septation (FtsX/FtsE) Family [Eukaryota, Fungi, UP of Tetrapyrgos nigripes]
Protein: KAF5349792.1 - hypothetical protein D9758_010187 - Tetrapyrgos nigripes - 7 TMS

Subfamily 3.A.1.140: The FtsX/FtsE Septation (FtsX/FtsE) Family

3.A.1.140.1  The putative FtsX/FtsE ABC transporter (Arends et al., 2009) (FtsX is of the type III topology).
Example: FtsX/FtsE of E. coli FtsX (P0AC31) FtsE (P0A9R7) [Bacteria]
Proteins: ftsX (P0AC31) - Cell division protein FtsX - Escherichia coli O6:H1 (strain CFT073 / ATCC 700928 / UPEC) - 4 TMS - Cell inner membrane / Multi-pass membrane protein; ftsE (P0A9R7) - Cell division ATP-binding protein FtsE - Escherichia coli (strain K12) - 1 TMS
PMIDs: 12471157
Pfam: PF02687

3.A.1.140.2  The cell division ABC system, FtsX/FtsE
Example: FstE/X of Caldanaerobacter subterraneus subsp. tengcongensis (Thermoanaerobacter tengcongensis) [Bacteria, Firmicutes]
Proteins: Q8R8L8 - Predicted ATPase involved in cell division - Caldanaerobacter subterraneus subsp. tengcongensis (strain DSM 15242 / JCM 11007 / NBRC 100824 / MB4); Q8R8L9 - Cell division protein FtsX - Caldanaerobacter subterraneus subsp. tengcongensis (strain DSM 15242 / JCM 11007 / NBRC 100824 / MB4) - 4 TMS

3.A.1.140.3  Cell division ABC system, FtsXE.
Example: FtsXE of Nostoc punctiforme FtsX (M), 300 aas, 4 TMSs FtsE (C), 248 aas [Bacteria, Cyanobacteria]
Proteins: B2J6L9 - Cell division protein FtsX - Nostoc punctiforme (strain ATCC 29133 / PCC 73102) - 4 TMS; B2J284 - Cell division ATP-binding protein FtsE - Nostoc punctiforme (strain ATCC 29133 / PCC 73102)

3.A.1.140.4  Cell division ABC system, FtsXE of 300 aas and 4 TMSs, and 229 aas and 0 TMSs, respectively.
Example: FtsXE of Actinokineospora spheciospongiae FtsX, (M), 300 aas and 4 TMSs FtsE, (C), 229 aas and 0 TMSs [Bacteria, Actinobacteria]
Proteins: W7IRK4 - Cell division protein FtsX - Actinokineospora spheciospongiae - 4 TMS - Cell membrane; W7IGC2 - Cell division transporter, ATP-binding protein FtsE - Actinokineospora spheciospongiae

3.A.1.140.5  Cell division ABC system, FtsXE.
Example: FtsXE of Candidatus Nitrosopumilus salaria FtsX, (M), 301 aas, 4 TMSs FtsE, (C), 222 aas, 0 TMSs [Archaea, Thaumarchaeota]
Proteins: I3D0Z6 - Efflux ABC transporter, permease protein - Candidatus Nitrosopumilus salaria BD31 - 4 TMS; I3D120 - Cell division ATP-binding protein FtsE - Candidatus Nitrosopumilus salaria BD31

3.A.1.140.6  Cell division system, FtsXE. The FtsEX:PcsB complex forms a molecular machine that carries out peptidoglycan (PG) hydrolysis during normal cell division. FtsEX transduces signals from the cell division apparatus to stimulate PG hydrolysis by PcsB, an amidase, which interacts with extracellular domains of FtsX (Bajaj et al. 2016).
Example: 3.A.1.141: The Ethyl Viologen Exporter (EVE) Family (DUF990 Family) [Bacteria, Firmicutes, FtsXE of Streptococcus pneumoniae FtsX, (M), 308 aas and 4 TMSs FtsE, (C), 226 aas and 0 TMSs]
Proteins: C1C6A1 - Cell division protein FtsX - Streptococcus pneumoniae (strain 70585) - 4 TMS - Cell membrane; C1C6A0 - Cell division ATP-binding protein FtsE - Streptococcus pneumoniae (strain 70585)